EC 3.2.2.20: DNA-3-methyladenine glycosylase I (BRENDA) (part 2 of 2)
Reaction: hydrolysis of alkylated DNA, releasing 3-methyladenine

Protein in Staphylococcus aureus: studied in [Zhu 2012]
Natural substrates and products in Staphylococcus aureus: alkylated DNA + H2O -> 3-methyladenine + ? [Zhu 2012]
Crystal structure in Staphylococcus aureus: wild type and mutant enzyme Y16F in complex with 3-methyladenine, sitting drop vapor diffusion method, using 0.1 M Tris-HCl pH 8.5, 1.8 M ammonium sulfate, 0.2 M Li2SO4 [Zhu 2012]
Names used in Staphylococcus aureus: 3-MeA DNA glycosylase I [Zhu 2012]; 3-methyladenine DNA glycosylase I [Zhu 2012]; TAG [Zhu 2012]

Protein in Mycobacterium tuberculosis variant bovis: studied in [Liu 2014]
Substrates and products in Mycobacterium tuberculosis variant bovis: 5'-CGATAGCATCCT[hypoxanthine]CCTTCTCTCCAT-3' + H2O -> ? [Liu 2014]
Activators (+) in Mycobacterium tuberculosis variant bovis: upstream region of the mbaag gene (transcription factor BCG0878c stimulates the base excision activity of the enzyme and stimulates its binding activity for damaged DNA) [Liu 2014]
Expression in Mycobacterium tuberculosis variant bovis: down-regulated (transcription factor BCG0878c negatively regulates the expression of the enzyme (4fold)) [Liu 2014]
Names used in Mycobacterium tuberculosis variant bovis: 3-methyladenine DNA glycosylase [Liu 2014]; AAG [Liu 2014]

Protein in Escherichia coli BW 9062: studied in [Thomas 1982]
Natural substrates and products in Escherichia coli BW 9062: alkylated DNA + H2O -> 3-methyladenine + ? [Thomas 1982]
Substrates and products in Escherichia coli BW 9062: 3-methyladenine residues in alkylated DNA + H2O -> 3-methyladenine + ? [Thomas 1982]; alkylated DNA + H2O -> 3-methyladenine + ? (product: also releases a minmal amount of 3-methylguanine) [Thomas 1982]; will not release 2,6-diamino-4-hydroxy-5-(N-methylformamido)pyrimidine, the alkali-induced derivative of 7-methylguanine, in which the imidazole ring is opened [Thomas 1982]

Protein in Escherichia coli B / ATCC 11303: W8TFT1 (coordinates PDB: 1LMZ) [Drohat 2002]
Natural substrates and products in Escherichia coli B / ATCC 11303: alkylated DNA + H2O -> 3-methyladenine + ? (constititively expressed) [Drohat 2002]
Substrates and products in Escherichia coli B / ATCC 11303: alkylated DNA + H2O -> 3-methyladenine + ? [Drohat 2002]

Protein in Bacillus subtilis 168: studied in [Aamodt 2004]
Natural substrates and products in Bacillus subtilis 168: alkylated DNA + H2O -> 3-methyladenine + ? (important role in preventing the mutagenic effects of deaminated purines and cyclic etheno adducts) [Aamodt 2004]
Substrates and products in Bacillus subtilis 168: alkylated DNA + H2O -> 3-methyladenine + ? (calf thymus DNA; product: prefers to release hypoxanthine and 1,N6,ethenoadenine) [Aamodt 2004]

Protein in no activity in Escherichia coli: tagA mutant BK2114 [Karran 1982]; mutants tag 1 and tag 2 [Thomas 1982]

Protein in Salmonella enterica subsp. enterica serovar Typhimurium: studied in [Metz 2007]
Crystal structure in Salmonella enterica subsp. enterica serovar Typhimurium: enzyme in unliganded form and in a ternary product complex with abasic DNA and 3-methyladenine. The abasic DNA is not flipped into the enzyme's active site, instead conformational relaxation must occur in the DNA upon base hydrolysis [Metz 2007]

Protein in Staphylococcus aureus MSSA476: studied in [Zhu 2012]
Natural substrates and products in Staphylococcus aureus MSSA476: alkylated DNA + H2O -> 3-methyladenine + ? [Zhu 2012]

References:
[Karran 1982] Karran, P.; Hjelmgren, T.; Lindahl, T. Induction of a DNA glycosylase for N-methylated purines is part of the adaptive response to alkylating agents (1982), Nature, 296, 770-773.
[Thomas 1982] Thomas, L.; Yang, C.H.; Goldthwait, D.A. Two DNA glycosylases in Escherichia coli which release primarily 3-methyladenine (1982), Biochemistry, 21, 1162-1169.
[Drohat 2002] Drohat, A.C.; Kwon, K.; Krosky, D.J.; Stivers, J.T. 3-Methyladenine DNA glycosylase I is an unexpected helix-hairpin-helix superfamily member (2002), Nat. Struct. Biol., 9, 659-664.
[Aamodt 2004] Aamodt, R.M.; Falnes, P.; Johansen, R.F.; Seeberg, E.; Bjoras, M. The Bacillus subtilis counterpart of the mammalian 3-methyladenine DNA glycosylase has hypoxanthine and 1,N6,ethenoadenine as preferred substrates (2004), J. Biol. Chem., 279, 13601-13606.
[Metz 2007] Metz, A.H.; Hollis, T.; Eichman, B.F. DNA damage recognition and repair by 3-methyladenine DNA glycosylase I (TAG) (2007), EMBO J., 26, 2411-2420.
[Zhu 2012] Zhu, X.; Yan, X.; Carter, L.; Liu, H.; Graham, S.; Coote, P.; Naismith, J. A model for 3-methyladenine recognition by 3-methyladenine DNA glycosylase I (TAG) from Staphylococcus aureus (2012), Acta Crystallogr. Sect. F, 68, 610-615.
[Liu 2014] Liu, L.; Huang, C.; He, Z. A TetR family transcriptional factor directly regulates the expression of a 3-methyladenine DNA glycosylase and physically interacts with the enzyme to stimulate its base excision activity in Mycobacterium bovis BCG (2014), J. Biol. Chem., 289, 9065-9075.